Organism: Homo sapiens
Assembly: Heteropentamer

Components:
- LTA (Lymphotoxin-alpha, UniProt P01374), 1 copy
- LTBR (Tumor necrosis factor receptor superfamily member 3, UniProt P36941), 2 copies
- LTB (Lymphotoxin-beta, UniProt Q06643), 2 copies

Reactome: R-HSA-5668802
Evidence: physical interaction evidence used in manual assertion (ECO:0000353); wwpdb:4MXW
References: PMID 34335629, PMID 27623349, PMID 33824270, PMID 24248355, PMID 18613837, PMID 23524463

Complex: Lymphotoxin-alpha-beta-LTBR receptor complex
Complex Portal accession: CPX-8947
Also called: Lymphotoxin-alpha-lymphotoxin-beta-LTBR complex; TNFB-TNFC-LTBR complex; TNFSF1-TNFSF3-TNFR3 complex

Asymmetric receptor complex which plays a broad role in thymic function including the development and maintenance of lymphoid organs as well as lymph node remodelling and the induction of IFNG (P01579) and T cell responses during systemic viral infections. The complex's effects are mediated by activating NF-KB. LTA-LTB-LTBR signalling also promotes apoptosis via TRAF3 (Q13114) and TRAF5 (O00463). Expressed by non-hematopoeitic and follicular dendritic cells, dysregulation of LTA and LTB expression on the surface on subsets of activated T and B cells and NK cells is responsible for the pathogenesis of autoimmune diseases.

Properties: Membrane-bound form of the complex formed by LTA and LTB protomers possessing a conserved beta-strand jellyroll fold. Each protomer is formed by an inner and outer beta-sheet consisting of strands A'AHCF and B'BGDE, respectively. Soluble LTA binding to LTB anchors it to the cell membrane. LTBR binding sites for the LTA:LTB heterotrimer are at the LTA-LTB and LTB-LTB sites. This complex describes the major form of the LTA:2xLTB heterotrimer, but it also exists in a minor form as 2xLTA:LTB.

Gene Ontology: tumor necrosis factor receptor activity (GO:0005031); dendritic cell homeostasis (GO:0036145); activation of NF-kappaB-inducing kinase activity (GO:0007250); regulation of type I interferon production (GO:0032479); plasma membrane (GO:0005886); regulation of necroptotic process (GO:0060544); tumor necrosis factor receptor superfamily complex (GO:0002947)